Pathway figure: Synthetic Methods for the Preparation of Conformationally Restricted Analogues of Nicotine
Paper: Synthetic Methods for the Preparation of Conformationally Restricted Analogues of Nicotine. Biswajit Panda, et al. Molecules. 2021 Dec;26(24):7544. PMC8706964, S24

Caption: Synthesis of conformationally restricted nicotine analogue 24 developed in 1986 by Kanne et al. []. The catalytic species involved in the synthetic pathway are indicated in blue, and stoichiometric metal species used as additives are depicted in red.
